Text mining of the figure suggests these Homo sapiens genes: MTOR, RICTOR, EGF, PTEN, RHO, PDK1
Text mining of the figure suggests these Mus musculus genes: Mtor, Rictor, Egf, Pten, Rho, Pdk1

Caption: A schematic diagram of the mTOR and PI3K/Akt pathway. Raptor and rictor are two mTOR-interacting proteins that define 2 separate branches of the mTOR pathway. Raptor–mTOR pathway regulates cell growth through interactions with S6K1 and 4E-BP1 proteins. Nutrients can influence the response of the raptor–mTOR branch []. The rictor–mTOR pathway regulates Akt/PKB to control cell survival, proliferation, metabolism, and cytoskeleton formation. The binding of growth factors to receptors such as PDGF activates PI3K to generate Phosphatidylinositol (PtdIns) (3,4,5) P3 from PtdIns (4,5) P2. This recruits the PDK1 kinase and Akt/PKB to the membrane. PTEN is a tumor suppressor gene that regulates the activity of PI3K. Akt/PKB can then be activated by phosphorylation at 2 separate sites []. Rictor–mTOR complex phosphorylates Ser473 on Akt/PKB; this may lead to the phosphorylation of Akt/PKB on Thr308. The regulation of this complex is relatively unknown. Solid arrows indicate direct interactions and dash arrows indicate interactions that are indirect []. Image created by DA Gomes using Microsoft® office PowerPoint (Microsoft office enterprise 2007, 2006 Microsoft Corporation, Redmond, Washington, DC, USA).
Paper: The Biological Relevance of Papaverine in Cancer Cells. Daniella Anthea Gomes, et al. Cells. 2022 Nov;11(21):3385. PMC9659297, F4
Pathway figure: Biological Relevance of Papaverine in Cancer Cells
